# FBXL5
Type: protein
Organism: Homo sapiens
Identifier: Q9UKA1
Protein name: F-box/LRR-repeat protein 5

Targets:
- FBXL5 up-regulates the activity of Cullin 1-RBX1-Skp1 (complex) by binding. PMID 25249620, PMID 24157836, PMID 19762596
- FBXL5 destabilizes DCTN1 by binding. PMID 17532294
- FBXL5 destabilizes IREB2 by binding. PMID 19762596
- FBXL5 destabilizes NABP2 by binding. PMID 25249620
- FBXL5 destabilizes SNAI1 by binding. PMID 24157836